Schematic overview of the B7-H4-mediated signalling pathway in trophoblast cells in patients with early-onset PE
Impact of the Immunomodulatory Factor Soluble B7-H4 in the Progress of Preeclampsia by Inhibiting Essential Functions of Extravillous Trophoblast Cells. Yuyang Ma, et al. Cells. 2024 Aug;13(16). PMC11352994, F7

Potential schematic overview of the B7-H4-mediated signalling pathway in trophoblast cells in patients with early-onset PE. sB7-H4 diminishes trophoblast cell proliferation and migration while promoting apoptosis. The introduction of IL-6, an activator of the PI3K/Akt/STAT3 pathway, reverses sB7-H4’s inhibitory effects on trophoblast cells. These findings illuminate sB7-H4’s role in regulating trophoblast cell proliferation, migration, and apoptosis via the PI3K/Akt/STAT3 pathway in PE. Abbreviations: CM: cell membrane; NM, nuclear membrane. The diagram was created with BioRender.com

Candidate Homo sapiens genes, from OCR of the figure and alias matching: SAMD9L, STAT3, CCND1
